REG1B (Homo sapiens): relations recorded in Comparative Toxicogenomics Database
Gene-to-gene relations here were derived automatically, often by joining two papers through a shared chemical. They need not mean that one gene acts on the other.

REG1B has its expression controlled by NOG [PMID 27188386].
REG1B is affected by 5-aza-2'-deoxycytidine [PMID 21095227]; 5-iodotubercidin [PMID 26953159]; Arsenic Trioxide [PMID 20458559]; CGP 52608 [PMID 28238834]; aflatoxin B1 [PMID 27153756]; benzo[a]pyrene [PMID 27901495]; disodium selenite [PMID 18175754]; dorsomorphin [PMID 27188386]; vorinostat [PMID 27188386].
REG1B is in a complex with RORA.